Reaction: Phosphatidate + Acyl-carrier protein = a 1-acyl-sn-glycero-3-phosphate + Acyl-[acyl-carrier protein]
Not balanced or not checked.

The same reaction in each source database:
- KEGG: Acyl-[acyl-carrier protein] + 1-Acyl-sn-glycerol 3-phosphate <=> Acyl-carrier protein + Phosphatidate

Names: acyl-ACP:1-acyl-sn-glycerol-3-phosphate 2-O-acyltransferase; 1-acylglycerol-3-phosphate O-acyltransferase
EC numbers: 2.3.1.51 (1-acylglycerol-3-phosphate O-acyltransferase)
Source identifiers: KEGG R09381
MetaNetX MNXR150525
